Organism: Campylobacter lari RM2100
EC: 1.1.1.267
Specific function: Catalyzes the NADP-dependent rearrangement and reduction of 1-deoxy-D-xylulose-5-phosphate (DXP) to 2-C-methyl-D-erythritol 4-phosphate (MEP).
Domains: DXP_redisom_C (PF08436), DXP_reductoisom (PF02670), DXPR_C (PF13288)

Associated metabolites
2-C-Methyl-D-erythritol

Pathways
Biosynthesis of secondary metabolites (map01110); Glycerophospholipid metabolism (map00564); isopentenyl diphosphate biosynthesis via DXP pathway

Gene Ontology
Biological process: terpenoid biosynthetic process; isopentenyl diphosphate biosynthetic process, methylerythritol 4-phosphate pathway
Molecular function: metal ion binding; NADPH binding; 1-deoxy-D-xylulose-5-phosphate reductoisomerase activity

References
PMID 18713059

Protein: 1-deoxy-D-xylulose 5-phosphate reductoisomerase (gene DXR, UniProt B9KE50, HMDBP12193); also called DXP reductoisomerase, 1-deoxyxylulose-5-phosphate reductoisomerase, 2-C-methyl-D-erythritol 4-phosphate synthase